Class: enzyme

Members:
- serine/threonine kinase 32A: STK32A (serine/threonine kinase 32A)
- serine/threonine kinase 32B: STK32B (serine/threonine kinase 32B)
- serine/threonine kinase 32C: STK32C (serine/threonine kinase 32C)

Target family: YANK family